Slc22a2 (MGI:MGI:1335072)
Organism: Mus musculus
Type: Gene Ontology causal activity model

Annotated activities:
- Slc22a2 acts causally upstream of or within monoatomic cation transport [direct assay: PMID 12176030]
- Slc22a2 acts causally upstream of or within transmembrane transport [sequence orthology: PMID 16024787]
- Slc22a2 has transmembrane transporter activity [direct assay: PMID 12176030]
Other statements:
- Slc22a2 (located in plasma membrane) [sequence orthology: PMID 12176030]